Organism: Homo sapiens

Receptors in cell-cell communication lists:
TAS2R1 (Taste receptor type 2 member 1): listed by MetaLinksDB; metabolite binding; score 900
TAS2R10 (Taste receptor type 2 member 10): listed by MetaLinksDB; metabolite binding; score 908
TAS2R13 (Taste receptor type 2 member 13): listed by MetaLinksDB; metabolite binding; score 900
TAS2R14 (Taste receptor type 2 member 14): listed by MetaLinksDB; metabolite binding; score 908
TAS2R16 (Taste receptor type 2 member 16): listed by MetaLinksDB; metabolite binding; score 900
TAS2R19 (Taste receptor type 2 member 19): listed by MetaLinksDB; metabolite binding; score 900
TAS2R20 (Taste receptor type 2 member 20): listed by MetaLinksDB; metabolite binding; score 914
TAS2R3 (Taste receptor type 2 member 3): listed by MetaLinksDB; metabolite binding; score 912
TAS2R30 (Taste receptor type 2 member 30): listed by MetaLinksDB; metabolite binding; score 900
TAS2R31 (Taste receptor type 2 member 31): listed by MetaLinksDB; metabolite binding; score 900
TAS2R38 (Taste receptor type 2 member 38): listed by MetaLinksDB; metabolite binding; score 900
TAS2R39 (Taste receptor type 2 member 39): listed by MetaLinksDB; metabolite binding; score 900
TAS2R4 (Taste receptor type 2 member 4): listed by MetaLinksDB; metabolite binding; score 914
TAS2R40 (Taste receptor type 2 member 40): listed by MetaLinksDB; metabolite binding; score 900
TAS2R41 (Taste receptor type 2 member 41): listed by MetaLinksDB; metabolite binding; score 900
TAS2R42 (Taste receptor type 2 member 42): listed by MetaLinksDB; metabolite binding; score 912
TAS2R43 (Taste receptor type 2 member 43): listed by MetaLinksDB; metabolite binding; score 908
TAS2R46 (Taste receptor type 2 member 46): listed by MetaLinksDB; metabolite binding; score 900
TAS2R5 (Taste receptor type 2 member 5): listed by MetaLinksDB; metabolite binding; score 911
TAS2R50 (Taste receptor type 2 member 50): listed by MetaLinksDB; metabolite binding; score 900
TAS2R60 (Taste receptor type 2 member 60): listed by MetaLinksDB; metabolite binding; score 900
TAS2R7 (Taste receptor type 2 member 7): listed by MetaLinksDB; metabolite binding; score 900
TAS2R8 (Taste receptor type 2 member 8): listed by MetaLinksDB; metabolite binding; score 900
TAS2R9 (Taste receptor type 2 member 9): listed by MetaLinksDB; metabolite binding; score 900

Ligand: (-)-alpha-Narcotine